PRTFDC1 (phosphoribosyl transferase domain containing 1)
Signalling relations curated in SPIKE. Organism: Homo sapiens.

Interacts with: FLAD1 (Y2H) [PMID 16189514, 17145710]; NIF3L1 (IP) [PMID 16189514, 16713569]; EEF2KMT (Y2H) [PMID 16189514, 17145710]; HPRT1 (IP) [PMID 16189514]; DTNB (IP) [PMID 16189514]; STAT5B (Y2H) [PMID 16189514]; STAT5A (IP) [PMID 16189514]; EWSR1 (IP) [PMID 16189514, 16713569]